Reaction: Citalopram <=> Demethylcitalopram
KEGG reaction R08343

## Equation
Citalopram <=> Demethylcitalopram

## Compounds
Citalopram (C07572, C20H21FN2O)
Demethylcitalopram (C16608, C19H19FN2O)

## Substrate-product pairs
Citalopram / Demethylcitalopram (RC00181)

## Pathways
Drug metabolism - cytochrome P450 (map00982)

## Enzymes
unspecific monooxygenase (EC 1.14.14.1)
(EC 1.14.14.-)

## Orthologs
cytochrome P450 family 3 subfamily A4 (CYP3A4, K17689): human CYP3A4
cytochrome P450 family 2 subfamily D6 (CYP2D6, K17712): human 107987478, CYP2D6, CYP2D7
cytochrome P450 family 2 subfamily C19 (CYP2C19, K17721): human CYP2C19

## Comment
CYP2C19,CYP2D6,CYP3A4: N-demethylation
incomplete reaction
